Model depicting the relationship between CIBZ, RB1CC1 and autophagy
ZBTB38, a novel regulator of autophagy initiation targeted by RB1CC1/FIP200 in spinal cord injury. Jie Chen, et al. Gene. ;678:8-16. PMC7379175, F8

The model depicting the relationship between CIBZ, RB1CC1 and autophagy. RB1CC1, the key mediator of mTORC1 signaling to autophagy, regulates early initial stages of autophagosome formation in response to starvation or mTORC1 inhibition, and forms a multiprotein complex by interacting with ATG13, ULK1 and ATG101. While knockdown of ZBTB38 decrease the RB1CC1 level, inhibit initiation of the mTORC1 autophagy cascade, the autophagy pathway was blocked, and finally induces the death of neural cells.

Automatic matches of the figure's words to Homo sapiens gene names (unchecked): RB1CC1, ATG13, ULK1, ATG101
